Kremers2015 - Thrombin Inhibitor Kinetics (BioModels MODEL1808210001)

Publication: PMID 25421744
Annotated as: GO:0007596

Mathematical model of thrombin inhibition by ATIII, alpha-2-macroglobulin and miscellaneous serpins (a1-antitrypsin, a1-proteinase inhibitor, a1-antichymotrypsin, protease nexin-1, C1inhibitor and others).
Publication: The balance of pro- and anticoagulant processes underlying thrombin generation. | Kremers RM, Peters TC, Wagenvoord RJ, Hemker HC | Journal of thrombosis and haemostasis : JTH , 3/ 2015 , Volume 13 , Issue 3 , pages: 437-447 , PubMed ID: 25421744 | Synapse bv, Cardiovascular Research Institute Maastricht, Maastricht University, Maastricht, the Netherlands. | The generation of thrombin in time is the combined effect of the processes of prothrombin conversion and thrombin inactivation. Measurement of prothrombin consumption used to provide valuable information on hemostatic disorders, but is no longer used, due to its elaborate nature.Because thrombin generation (TG) curves are easily obtained with modern techniques, we developed a method to extract the prothrombin conversion curve from the TG curve, using a computational model for thrombin inactivation.Thrombin inactivation was modelled computationally by a reaction scheme with antithrombin, α(2) Macroglobulin and fibrinogen, taking into account the presence of the thrombin substrate ZGGR-AMC used to obtain the experimental data. The model was validated by comparison with data obtained from plasma as well as from a reaction mixture containing the same reactants as plasma.The computational model fitted experimental data within the limits of experimental error. Thrombin inactivation curves were predicted within 2 SD in 96% of healthy subjects. Prothrombin conversion was calculated in 24 healthy subjects and validated by comparison with the experimental consumption of prothrombin during TG. The endogenous thrombin potential (ETP) mainly depends on the total amount of prothrombin converted and the thrombin decay capacity, and the peak height is determined by the maximum prothrombin conversion rate and the thrombin decay capacity.Thrombin inactivation can be accurately predicted by the proposed computational model and prothrombin conversion can be extracted from a TG curve using this computational prediction. This additional computational analysis of TG facilitates the analysis of the process of disturbed TG.

Compartments: compartment (size 1)

Species
- T:AT: symbol T_AT; initial 0
- T:a2M: symbol T_a2M; initial 0
- T:MS: symbol T_MS; initial 0
- T: initial 5e-07
- a2M: initial 3.03e-06
- AT: initial 1.94e-06
- MS: initial 7.47e-09

Reactions
1. Thrombin Inhibition by Antithrombin: T + AT => T:AT
   rate = compartment * k_AT * T * AT
2. Thrombin Inhibition by alpha2-Macroglobulin: T + a2M => T:a2M
   rate = compartment * k_a2M * T * a2M
3. Thrombin inhibition by miscellaneous serpins: T + MS => T:MS
   rate = compartment * k_MS * T * MS

Rules and equations
- time_minutes = time / 60

Parameters
k_AT = 23409; k_a2M = 736; k_MS = 0.000758